# AIM2 inflammasome
Organism: Mus musculus
Complex Portal accession: CPX-4243
Also called: CASP1-AIM2 inflammasome

A pro-inflammatory thiol protease complex that is activated by direct binding to cytosolic dsDNA, which may be encountered during pathogenic and viral infection or can be released upon loss of nuclear envelope integrity. It requires a dsDNA of at least 80base pairs for optimal activation. Primarily acts in monocytes and macrophages. Activating platform for Caspase-1 (CPX-4242) through proximity-induced self-cleavage in an ATP-dependent reaction. Activated Caspase-1 cleaves interleukins 1beta (Il1b, P10749) and Il18 (P70380) releasing the mature cytokines which are involved in a variety of inflammatory processes and is also involved in pyroptosis of macrophages, a special case of cell death, associated with infection by intracellular pathogens where it cleaves Gsdmdc1 (Q9D8T2). It belongs to the family of Inflammasomes that includes NLRP1 inflammasome (CPX-4261, CPX-4266, CPX-4269, CPX-4270 and CPX-4271), NLRP3 inflammasome (CPX-4241), NLRC4 inflammasome and Pyrin inflammasome (CPX-4244).

Properties: The AIM2 inflammasome is a multimeric protein complex that typically comprises nucleator (Aim2), adaptor (Pycard/ASC), and effector (zymogen procaspase-1) subunits. Aim2 binds dsDNA of viral and bacterial origin through its HIN-200 domain. This event leads to the release of a free pyrin domain (PYD) that recruits the PYD domain of the subunit Pycard (ASC). This causes Pycard (ASC) to convert to a prion-like form and generate long Pycard (ASC) filaments (or specks) that are crucial to inflammasome activation. Pro-caspase-1 then interacts with Pycard (ASC) through CARD-CARD interactions and forms its own prion-like filaments that branch off of the Pycard (ASC) filaments. The complex has a ring-like organization.

Gene Ontology: AIM2 inflammasome complex (GO:0097169); defense response to virus (GO:0051607); cytoplasm (GO:0005737); positive regulation of interleukin-1 beta production (GO:0032731); positive regulation of inflammatory response (GO:0050729); double-stranded DNA binding (GO:0003690); pyroptosis (GO:0070269); cysteine-type endopeptidase activity (GO:0004197); endopeptidase activator activity (GO:0061133); pattern recognition receptor signaling pathway (GO:0002221)

Components:
Casp1 (Caspase-1, UniProt P29452)
Aim2 (Interferon-inducible protein AIM2, UniProt Q91VJ1)
Pycard (Apoptosis-associated speck-like protein containing a CARD, UniProt Q9EPB4)

EC: 3.4.22.36
PDB structures: 4jbm, 2n1f
EMDB maps: EMD-2971
Evidence: biological system reconstruction evidence based on inference from background scientific knowledge used in manual assertion (ECO:0005547)
References: PMID 20351693, PMID 28314590, PMID 29247998, PMID 20303873, PMID 29196474, PMID 26121197, PMID 24630722, PMID 19158676